Organism: Neisseria gonorrhoeae (strain ATCC 700825 / FA 1090)

Member: Cysteine desulfurase IscS, gene iscS (NGO_0636), UniProt Q5F8X4, EC 2.8.1.7
  (sulfur carrier)-H + L-cysteine = (sulfur carrier)-SH + L-alanine [RHEA:43892]
  Cofactors: pyridoxal 5'-phosphate
  Location: Cytoplasm
  Function: Master enzyme that delivers sulfur to a number of partners involved in Fe-S cluster assembly, tRNA modification or cofactor biosynthesis. Catalyzes the removal of elemental sulfur atoms from cysteine to produce alanine. Functions as a sulfur delivery protein for Fe-S cluster synthesis onto IscU, an Fe-S scaffold assembly protein, as well as other S acceptor proteins.
  Evidence for the pathway: by sequence model

Pathway: iron-sulfur cluster biosynthesis (cofactor biosynthesis) in Neisseria gonorrhoeae (strain ATCC 700825 / FA 1090).
